Konduru2020 - Genome-scale metabolic reconstruction and in silico analysis of rice leaf blight pathogen, Xanthomonas oryzae (BioModels MODEL1912100001): Arginine and proline metabolism
Organism: Xanthomonas oryzae
22 reactions and 17 genes.

1. PAMNP, EC 3.4.11.5
   H2O + peptide <=> peptide + L-Proline  (cytosol or cell or cytosol)
   Genes: XOO1269 or XOO3642

2. PROR, EC 5.1.1.4
   L-Proline <=> D-Proline  (cytosol or cell or cytosol)
   Genes: XOO3141

3. Acetylornithine deacetylase (ACODA), EC 3.5.1.16
   N2-Acetyl-L-ornithine + H2O => Acetate + Ornithine  (cytosol or cell or cytosol)
   Genes: XOO2673

4. Arginase (ARGN), EC 3.5.3.1
   L-Arginine + H2O <=> Ornithine + Urea  (cytosol or cell or cytosol)
   Genes: XOO0435

5. Ornithine carbamoyltransferase (OCBT), EC 2.1.3.3
   Carbamoyl phosphate + Ornithine => L-Citrulline + H+ + Phosphate  (cytosol or cell or cytosol)
   Genes: XOO2676

6. AGM, EC 3.5.3.11
   Agmatine + H2O <=> Putrescine + Urea  (cytosol or cell or cytosol)

7. Spermidine synthase (SPMS), EC 2.5.1.16
   S-Adenosylmethioninamine + Putrescine => 5-Methylthioadenosine + H+ + Spermidine  (cytosol or cell or cytosol)
   Genes: XOO0219

8. Argininosuccinate lyase (ARGSL), EC 4.3.2.1
   N(omega)-(L-Arginino)succinate <=> L-Arginine + Fumarate  (cytosol or cell or cytosol)
   Genes: XOO2669

9. Arginine decarboxylase (ARGDC), EC 4.1.1.19
   L-Arginine + H+ <=> Agmatine + CO2  (cytosol or cell or cytosol)
   Genes: XOO0220

10. AGMD, EC 3.5.3.12
   Agmatine + H2O <=> N-Carbamoylputrescine + Ammonium  (cytosol or cell or cytosol)

11. CBMPH, EC 3.5.1.53
   N-Carbamoylputrescine + H2O + H+ => CO2 + Ammonia + Putrescine  (cytosol or cell or cytosol)
   Genes: XOO2176

12. Pyrroline-5-carboxylate reductase (P5CR), EC 1.5.1.2
   1-Pyrroline-5-carboxylate + 2 H+ + NADPH => NADP+ + L-Proline  (cytosol or cell or cytosol)
   Genes: XOO1416

13. PROOR_L, EC 1.5.1.12
   1-Pyrroline-5-carboxylate + 2 H+ + NADH => NAD+ + L-Proline  (cytosol or cell or cytosol)
   Genes: XOO4145

14. Acetylornithine transaminase (ACOTA), EC 2.6.1.11
   N2-Acetyl-L-ornithine + 2-Oxoglutarate <=> N-Acetyl-L-glutamate 5-semialdehyde + L-Glutamate  (cytosol or cell or cytosol)
   Genes: XOO1219

15. N-acetyl-g-glutamyl-phosphate reductase (AGPR), EC 1.2.1.38
   N-Acetyl-L-glutamate 5-semialdehyde + NADP+ + Phosphate <=> N-Acetyl-L-glutamyl 5-phosphate + H+ + NADPH  (cytosol or cell or cytosol)
   Genes: XOO2670

16. Acetylglutamate kinase (ACGK), EC 2.7.2.8
   N-Acetyl-L-glutamate + ATP <=> N-Acetyl-L-glutamyl 5-phosphate + ADP  (cytosol or cell or cytosol)
   Genes: XOO2672

17. Glutamate 5-kinase (GLU5K), EC 2.7.2.11
   ATP + L-Glutamate => ADP + L-Glutamate 5-phosphate  (cytosol or cell or cytosol)
   Genes: XOO2666

18. Glutamate-5-semialdehyde dehydrogenase (G5SD), EC 1.2.1.41
   L-Glutamate 5-phosphate + H+ + NADPH => L-Glutamate 5-semialdehyde + NADP+ + Phosphate  (cytosol or cell or cytosol)
   Genes: XOO2665

19. G5SNOR, EC 1.2.1.88
   L-Glutamate 5-semialdehyde + H2O + NAD+ <=> L-Glutamate + 2 H+ + NADH  (cytosol or cell or cytosol)
   Genes: XOO4145

20. N-acetylglutamate synthase (ACGS), EC 2.3.1.1
   Acetyl-CoA + L-Glutamate => N-Acetyl-L-glutamate + CoA + H+  (cytosol or cell or cytosol)
   Genes: XOO2672

21. CPACOCT, EC 2.1.3.9
   N2-Acetyl-L-ornithine + Carbamoyl phosphate => N-Acetyl-L-citrulline + H+ + Diphosphate  (cytosol or cell or cytosol)
   Genes: XOO2676

22. ACCTAH, EC 3.5.1.16
   N-Acetyl-L-citrulline + H2O => Acetate + L-Citrulline  (cytosol or cell or cytosol)
   Genes: XOO2673

Genes: XOO1269, XOO3642, XOO2666, XOO4145, XOO2672, XOO0435, XOO0220, XOO2673, XOO2669, XOO2176, XOO1416, XOO3141, XOO2676, XOO0219, XOO1219, XOO2665, XOO2670